One subsystem of iRhto1108C (BioModels MODEL2408140001), a genome-scale metabolic model of an unnamed organism: 14 reactions and 16 genes.
The model assigns no subsystems; reactions are grouped by the KEGG pathway of their KEGG reaction, so a group may be only a fragment of its pathway.

reaction | equation | compartment | EC | gene rule | PMID
citrate synthase | acetyl-CoA + H2O + oxaloacetate → citrate + CoA + H+ | peroxisome | 2.3.3.1 | CIT2 [rt0180] | -
fumarase | fumarate + H2O ⇌ (S)-malate | mitochondrion | 4.2.1.2 | FUM1 [rt5633] | -
malate dehydrogenase | (S)-malate + NAD ⇌ H+ + NADH + oxaloacetate | mitochondrion | 1.1.1.37 | MDH1 [rt2810] | -
citrate synthase | acetyl-CoA + H2O + oxaloacetate → citrate + CoA + H+ | mitochondrion | 2.3.3.1 | CIT1 [rt2963] or (CIT1 [rt2963] and CIT3 [rt2960]) | -
citrate to cis-aconitate(3-) | citrate ⇌ cis-aconitate + H2O | mitochondrion | 4.2.1.3 | ACO1,ACO2 [rt3256] or ACO2 [rt6232] | -
cis-aconitate(3-) to isocitrate | cis-aconitate + H2O ⇌ isocitrate | mitochondrion | 4.2.1.3 | ACO1,ACO2 [rt3256] or ACO2 [rt6232] | -
isocitrate dehydrogenase (NAD+) | isocitrate + NAD → 2-oxoglutarate + CO2 + NADH | mitochondrion | 1.1.1.41 | IDH1 [rt3314] and IDH2 [rt3313] | -
fumarase | fumarate + H2O ⇌ (S)-malate | cytoplasm | 4.2.1.2 | FUM1 [rt5633] | -
malate dehydrogenase | (S)-malate + NAD ⇌ H+ + NADH + oxaloacetate | cytoplasm | 1.1.1.37 | MDH2 [rt2246] | -
phosphoenolpyruvate carboxykinase | ATP + oxaloacetate → ADP + CO2 + phosphoenolpyruvate | cytoplasm | 4.1.1.49 | PCK1 [rt2473] | -
pyruvate carboxylase | ATP + bicarbonate + pyruvate → ADP + H+ + oxaloacetate + phosphate | cytoplasm | 6.4.1.1 | PYC2 [rt8262] or PYC1 [rt7325] | -
succinate-CoA ligase (ADP-forming) | ADP + phosphate + succinyl-CoA → ATP + CoA + succinate | mitochondrion | 6.2.1.5 | LSC2 [rt7599] and LSC1 [rt7776] | -
acyl-CoA carboxylate CoA-transferase (succinyl-CoA:acetate) | acetate + succinyl-CoA → acetyl-CoA + succinate | mitochondrion | 2.8.3.18 | ACH1 [rt5429] | -
acyl-CoA carboxylate CoA-transferase (succinyl-CoA:propionate) | propionate (n-C3:0) + succinyl-CoA → propionyl-CoA + succinate | mitochondrion | 2.8.3.18 | ACH1 [rt5429] | -

Subsystem: Citrate cycle (TCA cycle)